Curated chemical-gene interactions, Comparative Toxicogenomics Database (part 1 of 2)
Organism: Homo sapiens

The compound results in increased expression of mRNA:
- ASF1B, BIRC5, BUB1B, CCNA2, CDC20, CDCA3, CDCA5, CDK1, CEP55, DLGAP5, E2F4, FOXM1, KIF15, KIF20A, KIF2C, PLK1, RRM2, TOP2A, TPX2 (PMID 36828243)
- APEX1, FEN1, NTHL1, OGG1, POLB, POLD1, UNG, XRCC1 (PMID 33120273)
- ATP2A3, CKMT1A, PCK2, RENBP, TRIB3 (PMID 28973377)
- CYP2AB1P, HK2, IFI6, PCK1, TK1 (PMID 37703926)
- ITGA5, ITGAV, ITGB1, ITGB3, SELE (PMID 34902519)
- ABCC3, ABCC4, ABCG2 (PMID 35739735)
- AKR1C1, INHA (PMID 18214805)
- CCL2, SP1 (PMID 35397443)
- CCND1, CDK4 (PMID 22179484)
- BCL2 (PMID 35487445)
- CXCL8 (PMID 23724284)
- CYP1B1 (PMID 16040568)
- GJA1 (PMID 37356649)
- HDAC6 (PMID 22552774)
- MIR200C (PMID 32417575)
- PCNA (PMID 15461258)
- TFF1 (PMID 29074358)
- TNFSF11 (PMID 35605887)
- UGT1A1 (PMID 36893891)
- VEGFA (PMID 28104404)

The compound results in decreased expression of mRNA:
- BIRC5, BUB1B, CCNB1, CCNB2, CDC20, HMMR, PBK, TOP2A, UBE2C (PMID 28973377)
- BTC, CYP11A1, CYP19A1, EREG, STAR (PMID 28104404)
- ABCA1, ABCG1, SCARB1 (PMID 32417575)
- ITGA2, ITGAV, ITGB1 (PMID 38944327)
- CDKN2A, TP53 (PMID 35487445)
- ICAM1, VCAM1 (PMID 34902519)
- LIG3, PARP1 (PMID 33120273)
- AFP (PMID 37703926)
- COMT (PMID 24040167)
- ESR1 (PMID 35028925)
- IL1B (PMID 29594315)
- MIR137 (PMID 35397443)
- SLC5A5 (PMID 16257484)
- TGFB1I1 (PMID 38184977)

The compound results in increased expression of protein:
- FASN, GPAM, PPARA, SREBF1 (PMID 33508418)
- AGTR1, GJA1, PRKAA2 (PMID 37356649)
- HDAC6, THY1, VIM (PMID 22552774)
- FOXM1 (PMID 36828243)
- NLRP3 (PMID 26586371)
- PPARG (PMID 29061543)
- SP1 (PMID 35397443)
- TNFSF11 (PMID 35605887)

The compound results in increased activity of protein:
- AR (PMID 19643168)
- ESR1 (PMID 28571686)
- MMP2 (PMID 38944327)
- NR1I2 (PMID 21742782)
- NR1I3 (PMID 28927721)
- PPARG (PMID 26172262)
- RXFP2 (PMID 32126385)
- TPO (PMID 21809831)
- TRPA1 (PMID 22935519)

The compound binds to protein:
- PPARA, PPARD, PPARG, RXRA, RXRB, RXRG (PMID 23843199)
- ESR1 (PMID 19913605)
- NR1I2 (PMID 36893891)
- SHBG (PMID 25349334)

The compound results in increased phosphorylation of protein:
- AKT1, EGFR, GSK3B, SRC (PMID 22552774)
- MAPK1, MAPK3 (PMID 36089060)
- NOS3 (PMID 38944327)

The compound affects the expression of mRNA:
- ATP6V1C2, FOSB, ORAI3, RHOQ (PMID 36375677)
- KDR (PMID 38944327)
- MMP2 (PMID 34902519)

The compound results in decreased expression of protein:
- CDH1, KRT7 (PMID 22552774)
- ABCA1 (PMID 32417575)
- TGFB1I1 (PMID 38184977)

The compound results in decreased activity of protein:
- AR (PMID 26867867)
- CYP19A1 (PMID 27825933)
- CYP1A1 (PMID 34181028)
- HSD11B2 (PMID 19786001)

The compound results in decreased methylation of promoter:
- BCL2, CCND1 (PMID 35487445)
- ESR1 (PMID 16326419)

The compound analog binds to protein:
- ESR1, ESR2 (PMID 15464722)
- NR1I3 (PMID 25938866)

The compound results in decreased phosphorylation of protein:
- MAPK1, MAPK3 (PMID 26133781)
- NOS3 (PMID 34902519)

The compound results in increased cleavage of protein:
- CASP1, IL1B (PMID 26586371)

The compound results in increased methylation of promoter:
- CDKN2A, TP53 (PMID 35487445)

The compound affects the localization of protein:
- CTNNB1, TFAP2A (PMID 22552774)

The compound results in increased secretion of protein:
- KLK3 (PMID 20363314)
- TNF (PMID 26133781)

The compound results in increased activity of protein alternative form:
- NR1I2, NR1I3 (PMID 21227907)

The compound results in increased secretion of:
- IL6 (PMID 22723514)

The compound results in decreased secretion of protein:
- VEGFA (PMID 25016925)

Interactions in context:
- MIR200C mRNA affects the reaction [the compound results in decreased expression of ABCA1 protein] (PMID 32417575)
- [dimethyl phthalate co-treated with diethyl phthalate co-treated with the compound co-treated with butylbenzyl phthalate co-treated with Diethylhexyl Phthalate] results in increased expression of ABCC2 mRNA (PMID 35739735)
- [dimethyl phthalate co-treated with diethyl phthalate co-treated with the compound co-treated with butylbenzyl phthalate co-treated with Diethylhexyl Phthalate] results in increased expression of ABCC3 mRNA (PMID 35739735)
- [dimethyl phthalate co-treated with diethyl phthalate co-treated with the compound co-treated with butylbenzyl phthalate co-treated with Diethylhexyl Phthalate] results in increased expression of ABCC4 mRNA (PMID 35739735)
- [dimethyl phthalate co-treated with diethyl phthalate co-treated with the compound co-treated with butylbenzyl phthalate co-treated with Diethylhexyl Phthalate] results in increased expression of ABCG2 mRNA (PMID 35739735)
- [PPARA protein affects the susceptibility to the compound] which results in increased expression of ACAA1A mRNA (PMID 22792086)
- [PPARA protein affects the susceptibility to the compound] which results in increased expression of ACAA1A protein (PMID 22792086)
- [PPARA protein affects the susceptibility to the compound] which results in increased expression of ACADVL protein (PMID 22792086)
- [diethyl phthalate co-treated with Diethylhexyl Phthalate co-treated with the compound co-treated with diisononyl phthalate co-treated with diisobutyl phthalate co-treated with butylbenzyl phthalate] affects the reaction [CGA protein affects the expression of ADAMTS1 mRNA] (PMID 37552060)
- the compound binds to and results in increased activity of AHR protein (PMID 23220035)
- HDAC6 mutant form inhibits the reaction [the compound results in increased phosphorylation of AKT1 protein] (PMID 22552774)
- the compound inhibits the reaction [[6-fluorotestosterone co-treated with Norgestrel] binds to and results in increased activity of AR protein] (PMID 33049310)
- the compound inhibits the reaction [Dihydrotestosterone binds to and results in increased activity of AR protein] (PMID 15840436, 20943248)
- the compound inhibits the reaction [Dihydrotestosterone results in increased activity of AR protein] (PMID 19643168, 28571686)
- the compound results in decreased expression of and results in decreased localization of AR protein (PMID 38184977)
- Flutamide inhibits the reaction [the compound results in increased activity of AR protein] (PMID 19643168)
- TGFB1I1 protein inhibits the reaction [the compound results in decreased localization of AR protein] (PMID 38184977)
- N-methyl-delta-3,3-dihydroindole-2,2 diketone inhibits the reaction [the compound results in increased expression of ASF1B mRNA] (PMID 36828243)
- N-methyl-delta-3,3-dihydroindole-2,2 diketone inhibits the reaction [the compound results in increased expression of BIRC5 mRNA] (PMID 36828243)
- N-methyl-delta-3,3-dihydroindole-2,2 diketone inhibits the reaction [the compound results in increased expression of BUB1B mRNA] (PMID 36828243)
- KN 62 inhibits the reaction [the compound results in increased cleavage of CASP1 protein] (PMID 26586371)
- the compound inhibits the reaction [MIR137 mRNA results in decreased expression of CCL2 protein] (PMID 35397443)
- the compound results in increased expression of and results in increased secretion of CCL2 protein (PMID 35397443)
- SP1 protein affects the reaction [the compound results in increased expression of CCL2 mRNA] (PMID 35397443)
- N-methyl-delta-3,3-dihydroindole-2,2 diketone inhibits the reaction [the compound results in increased expression of CCNA2 mRNA] (PMID 36828243)
- the compound inhibits the reaction [[Rosiglitazone co-treated with Tetradecanoylphorbol Acetate] results in increased expression of CD36 protein] (PMID 30218697)
- the compound promotes the reaction [[15-deoxyprostaglandin J2 co-treated with Tetradecanoylphorbol Acetate] results in increased expression of CD36 protein] (PMID 30218697)
- the compound promotes the reaction [Tetradecanoylphorbol Acetate results in increased expression of CD36 protein] (PMID 30218697)
- N-methyl-delta-3,3-dihydroindole-2,2 diketone inhibits the reaction [the compound results in increased expression of CDC20 mRNA] (PMID 36828243)
- N-methyl-delta-3,3-dihydroindole-2,2 diketone inhibits the reaction [the compound results in increased expression of CDCA3 mRNA] (PMID 36828243)
- N-methyl-delta-3,3-dihydroindole-2,2 diketone inhibits the reaction [the compound results in increased expression of CDCA5 mRNA] (PMID 36828243)
- GJA1 protein promotes the reaction [the compound results in decreased expression of CDH1 protein] (PMID 37356649)
- N-methyl-delta-3,3-dihydroindole-2,2 diketone inhibits the reaction [the compound results in increased expression of CDK1 mRNA] (PMID 36828243)
- N-methyl-delta-3,3-dihydroindole-2,2 diketone inhibits the reaction [the compound results in increased expression of CEP55 mRNA] (PMID 36828243)
- CES1 protein results in increased hydrolysis of the compound (PMID 36657734)
- CES2 protein results in increased hydrolysis of the compound (PMID 36657734)
- Cyclic AMP inhibits the reaction [[diethyl phthalate co-treated with Diethylhexyl Phthalate co-treated with the compound co-treated with diisononyl phthalate co-treated with diisobutyl phthalate co-treated with butylbenzyl phthalate] inhibits the reaction [CGA protein results in increased expression of PGR mRNA]] (PMID 37552060)
- the compound inhibits the reaction [CGA protein results in increased secretion of Dinoprostone] (PMID 25016925)
- the compound inhibits the reaction [CGA protein results in increased secretion of Progesterone] (PMID 25016925)
- [diethyl phthalate co-treated with Diethylhexyl Phthalate co-treated with the compound co-treated with diisononyl phthalate co-treated with diisobutyl phthalate co-treated with butylbenzyl phthalate] affects the reaction [CGA protein results in increased expression of CXCR4 mRNA] (PMID 37552060)
- [diethyl phthalate co-treated with Diethylhexyl Phthalate co-treated with the compound co-treated with diisononyl phthalate co-treated with diisobutyl phthalate co-treated with butylbenzyl phthalate] affects the reaction [CGA protein results in increased expression of CYP11A1 mRNA] (PMID 37552060)
- [diethyl phthalate co-treated with Diethylhexyl Phthalate co-treated with the compound co-treated with diisononyl phthalate co-treated with diisobutyl phthalate co-treated with butylbenzyl phthalate] affects the reaction [CGA protein results in increased expression of HSD3B2 mRNA] (PMID 37552060)
- [diethyl phthalate co-treated with Diethylhexyl Phthalate co-treated with the compound co-treated with diisononyl phthalate co-treated with diisobutyl phthalate co-treated with butylbenzyl phthalate] affects the reaction [CGA protein results in increased expression of PTX3 mRNA] (PMID 37552060)
- [diethyl phthalate co-treated with Diethylhexyl Phthalate co-treated with the compound co-treated with diisononyl phthalate co-treated with diisobutyl phthalate co-treated with butylbenzyl phthalate] inhibits the reaction [CGA protein results in increased expression of PGR mRNA] (PMID 37552060)
- [diethyl phthalate co-treated with Diethylhexyl Phthalate co-treated with the compound co-treated with diisononyl phthalate co-treated with diisobutyl phthalate co-treated with butylbenzyl phthalate] inhibits the reaction [CGA protein results in increased expression of RGS2 mRNA] (PMID 37552060)
- [diethyl phthalate co-treated with Diethylhexyl Phthalate co-treated with the compound co-treated with diisononyl phthalate co-treated with diisobutyl phthalate co-treated with butylbenzyl phthalate] inhibits the reaction [CGA protein results in increased expression of STAR mRNA] (PMID 37552060)
- Fulvestrant inhibits the reaction [the compound results in decreased expression of COMT mRNA] (PMID 24040167)
- HDAC6 mutant form inhibits the reaction [the compound affects the localization of CTNNB1 protein] (PMID 22552774)
- trichostatin A inhibits the reaction [the compound affects the localization of CTNNB1 protein] (PMID 22552774)
- [the compound co-treated with lipopolysaccharide, E. coli O26-B6] results in decreased expression of CXCL8 mRNA (PMID 29594315)
- the compound results in increased expression of and results in increased secretion of CXCL8 (PMID 22723514)
- the compound results in increased expression of and results in increased activity of CYP1B1 protein (PMID 16040568)
- the compound promotes the reaction [NR1I2 protein results in increased expression of CYP3A4] (PMID 36893891)
- the compound promotes the reaction [NR1I2 protein results in increased expression of CYP3A4 mRNA] (PMID 21742782)
- N-methyl-delta-3,3-dihydroindole-2,2 diketone inhibits the reaction [the compound results in increased expression of DLGAP5 mRNA] (PMID 36828243)
- Fulvestrant inhibits the reaction [the compound results in increased phosphorylation of EGFR protein] (PMID 22552774)
- [PPARA protein affects the susceptibility to the compound] which results in increased expression of EHHADH protein (PMID 22792086)
- [the compound co-treated with Tetradecanoylphorbol Acetate] results in increased expression of EIF2AK2 protein (PMID 30218697)
- the compound binds to and results in increased activity of ESR1 protein (PMID 15840436, 27633901, 29162470)
- [the compound co-treated with Fulvestrant] results in decreased expression of ESR1 mRNA (PMID 35028925)
- the compound inhibits the reaction [Estradiol results in increased activity of ESR1 protein] (PMID 28571686)
- Tamoxifen inhibits the reaction [the compound binds to and results in increased activity of ESR1 protein] (PMID 15840436)
- the compound inhibits the reaction [Estradiol results in increased activity of ESR2 protein] (PMID 28571686)
- the compound inhibits the reaction [Oleic Acid results in decreased expression of FABP1 mRNA] (PMID 38092172)
- [the compound co-treated with Tetradecanoylphorbol Acetate] results in increased expression of FABP4 protein (PMID 30218697)
- acadesine inhibits the reaction [the compound results in increased expression of FASN protein] (PMID 33508418)
- GW 6471 inhibits the reaction [the compound results in increased expression of FASN protein] (PMID 33508418)
- GW 6471 inhibits the reaction [[Oleic Acid co-treated with the compound] results in increased expression of FASN protein] (PMID 33508418)
- [Oleic Acid co-treated with the compound] results in increased expression of FASN protein (PMID 33508418)
- [FLG gene polymorphism affects the susceptibility to the compound] which affects the abundance of monobutyl phthalate (PMID 24380925)
- N-methyl-delta-3,3-dihydroindole-2,2 diketone inhibits the reaction [the compound results in increased expression of FOXM1 mRNA] (PMID 36828243)
- N-methyl-delta-3,3-dihydroindole-2,2 diketone inhibits the reaction [the compound results in increased expression of FOXM1 protein] (PMID 36828243)
- [the compound co-treated with Tetradecanoylphorbol Acetate] results in decreased expression of GDF15 protein (PMID 30218697)
- dorsomorphin inhibits the reaction [the compound results in increased expression of GJA1 mRNA] (PMID 37356649)
- dorsomorphin inhibits the reaction [the compound results in increased expression of GJA1 protein] (PMID 37356649)
- Telmisartan inhibits the reaction [the compound results in increased expression of GJA1 protein] (PMID 37356649)
- acadesine inhibits the reaction [the compound results in increased expression of GPAM protein] (PMID 33508418)
- acadesine inhibits the reaction [[Oleic Acid co-treated with the compound] results in increased expression of GPAM protein] (PMID 33508418)
- GW 6471 inhibits the reaction [the compound results in increased expression of GPAM protein] (PMID 33508418)
- GW 6471 inhibits the reaction [[Oleic Acid co-treated with the compound] results in increased expression of GPAM protein] (PMID 33508418)
- [Oleic Acid co-treated with the compound] results in increased expression of GPAM protein (PMID 33508418)
- HDAC6 mutant form inhibits the reaction [the compound results in increased phosphorylation of GSK3B protein] (PMID 22552774)
- the compound promotes the reaction [TFAP2A protein binds to HDAC6 promoter] (PMID 22552774)
- [the compound promotes the reaction [TFAP2A protein binds to HDAC6 promoter]] which results in increased expression of HDAC6 mRNA (PMID 22552774, 22552774)
- HDAC6 mutant form inhibits the reaction [the compound promotes the reaction [[TCF4 protein binds to LEF1 protein] which binds to VIM protein]] (PMID 22552774)
- HDAC6 mutant form inhibits the reaction [the compound results in decreased expression of KRT7 protein] (PMID 22552774)
- HDAC6 mutant form inhibits the reaction [the compound results in increased expression of VIM protein] (PMID 22552774)
- HDAC6 results in increased susceptibility to the compound (PMID 22552774)
- TFAP2A mutant form inhibits the reaction [the compound results in increased expression of HDAC6 protein] (PMID 22552774)
- [the compound co-treated with Tetradecanoylphorbol Acetate] results in decreased expression of ICAM1 protein (PMID 30218697)
- [the compound co-treated with Ionomycin co-treated with Tetradecanoylphorbol Acetate] results in decreased expression of IFNG mRNA (PMID 29594315)
- the compound results in increased expression of and results in increased secretion of IL1B (PMID 22723514)
- KN 62 inhibits the reaction [the compound results in increased cleavage of IL1B protein] (PMID 26586371)
- [the compound co-treated with Ionomycin co-treated with Tetradecanoylphorbol Acetate] results in decreased expression of IL2 mRNA (PMID 29594315)
- the compound inhibits the reaction [IYD protein results in increased metabolism of Monoiodotyrosine] (PMID 33352258)
- N-methyl-delta-3,3-dihydroindole-2,2 diketone inhibits the reaction [the compound results in increased expression of KIF15 mRNA] (PMID 36828243)
- N-methyl-delta-3,3-dihydroindole-2,2 diketone inhibits the reaction [the compound results in increased expression of KIF20A mRNA] (PMID 36828243)
- N-methyl-delta-3,3-dihydroindole-2,2 diketone inhibits the reaction [the compound results in increased expression of KIF2C mRNA] (PMID 36828243)
- the compound promotes the reaction [[TCF4 protein binds to LEF1 protein] which binds to VIM protein] (PMID 22552774)
- trichostatin A inhibits the reaction [the compound promotes the reaction [[TCF4 protein binds to LEF1 protein] which binds to VIM protein]] (PMID 22552774)
- [the compound co-treated with Tetradecanoylphorbol Acetate] results in increased expression of LPL protein (PMID 30218697)
- [the compound co-treated with Tetradecanoylphorbol Acetate] results in decreased expression of MAP2K2 protein (PMID 30218697)
- [bisphenol A co-treated with the compound] results in decreased phosphorylation of MAPK1 protein (PMID 26133781)
- Fulvestrant inhibits the reaction [[bisphenol A co-treated with the compound] results in decreased phosphorylation of MAPK1 protein] (PMID 26133781)
- Fulvestrant inhibits the reaction [the compound results in increased phosphorylation of MAPK1 protein] (PMID 36089060)
- [bisphenol A co-treated with the compound] results in decreased phosphorylation of MAPK3 protein (PMID 26133781)
- Fulvestrant inhibits the reaction [[bisphenol A co-treated with the compound] results in decreased phosphorylation of MAPK3 protein] (PMID 26133781)
- Fulvestrant inhibits the reaction [the compound results in increased phosphorylation of MAPK3 protein] (PMID 36089060)
- [the compound co-treated with Tetradecanoylphorbol Acetate] results in decreased expression of MARK1 protein (PMID 30218697)
- [the compound co-treated with Tetradecanoylphorbol Acetate] results in decreased expression of MARK2 protein (PMID 30218697)
- [the compound co-treated with Tetradecanoylphorbol Acetate] results in decreased expression of MARK3 protein (PMID 30218697)
- NG-Nitroarginine Methyl Ester inhibits the reaction [the compound results in increased activity of MMP2 protein] (PMID 38944327)
- KN 62 inhibits the reaction [the compound results in increased expression of NLRP3 protein] (PMID 26586371)
- the compound results in increased expression of and results in increased phosphorylation of NOS3 protein (PMID 36089060)
- Fulvestrant inhibits the reaction [the compound results in increased phosphorylation of NOS3 protein] (PMID 36089060)
- [the compound co-treated with Tetradecanoylphorbol Acetate] results in decreased expression of NPLOC4 protein (PMID 30218697)
- the compound binds to and results in increased activity of NR1I2 protein (PMID 16054614, 33049310)
- [the compound co-treated with Androstanols] results in increased activity of NR1I3 protein alternative form (PMID 21227907)
- [the compound co-treated with Tetradecanoylphorbol Acetate] results in increased expression of PLIN2 protein (PMID 30218697)
- N-methyl-delta-3,3-dihydroindole-2,2 diketone inhibits the reaction [the compound results in increased expression of PLK1 mRNA] (PMID 36828243)
- GW 6471 inhibits the reaction [the compound results in increased expression of PPARA protein] (PMID 33508418)
- GW 6471 inhibits the reaction [[Oleic Acid co-treated with the compound] results in increased expression of PPARA protein] (PMID 33508418)
- [Oleic Acid co-treated with the compound] results in increased expression of PPARA protein (PMID 33508418)

Compound: Dibutyl Phthalate (MeSH D003993)
